Organism: Homo sapiens
Category: Metabolite Pathway / Drug Action

## Summary
Paclitaxel is an anticancer agent isolated from the bark of the yew tree. It is classified as a microtubule-stabilizing agent and exerts cell killing effects by disrupting mitosis in dividing cells. Microtubules are made up of α- and β- tubulin heterodimers arranged head to tail and assembled to form a cylinder. Microtubules possess complex polymerization dynamics that are essential for movement of chromosomes and proper segregation of daughter cells during mitosis. Paclitaxel binds directly to the inner surface of β-subunits along the length of microtubules. Binding is thought to induce a conformational change in tubulin that increases its affinity for neighbouring molecules. At sufficiently high concentrations, paclitaxel can bind to β-tubulin in a one to one ratio and stimulate microtubule polymerization. At lower clinically relevant drug concentrations, paclitaxel stabilizes microtubules and prohibits further polymerization and depolymerization. Suppression of microtubule dynamics may prevent chromosomes from moving from the spindle poles to the metaphase plate slowing or preventing progression from metaphase to anaphase. Cells enter a state of mitotic arrest from which they may progress to one of several fates. The tetraploid cell may undergo unequal cell division producing aneuploid daughter cells. Alternatively, it may exit the cell cycle without undergoing cell division, a process termed mitotic slippage or adaptation. These cells may continue progressing through the cell cycle as tetraploid cells (Adaptation I), may exit G1 phase and undergo apoptosis or senescence (Adaption II), or may escape to G1 and undergo apoptosis during interphase (Adaptation III). Another possibility is cell death during mitotic arrest. Alternatively, mitotic catastrophe may occur causing cell death. Paclitaxel is susceptible to cellular drug resistance caused by drug efflux via a number of multidrug resistance-associated proteins.

## Proteins
Solute carrier organic anion transporter family member 1B3 (SLCO1B3, Q9NPD5); ATP-binding cassette sub-family G member 2 (ABCG2, Q9UNQ0); Tubulin alpha-1B chain (TUBA1B, P68363); Tubulin beta-1 chain (TUBB1, Q9H4B7); Multidrug resistance-associated protein 1 (ABCC1, P33527); Canalicular multispecific organic anion transporter 1 (ABCC2, Q92887); Multidrug resistance protein 1 (ABCB1, P08183)

## Metabolites
Adenosine diphosphate; Adenosine triphosphate; Paclitaxel; Phosphate; Phosphorus; Water

## Steps
1. Transport: Paclitaxel [Extracellular Space] => Paclitaxel [Cytoplasm]; transporter: Solute carrier organic anion transporter family member 1B3 (SLCO1B3)
2. Transport: Paclitaxel [Cytosol] => Paclitaxel [Extracellular Space]
3. Transport: Paclitaxel [Cytosol] => Paclitaxel [Extracellular Space]; transporter: ATP-binding cassette sub-family G member 2 (ABCG2)
4. Transport: Paclitaxel [Cytosol] => Paclitaxel [Extracellular Space]; transporter: Multidrug resistance-associated protein 1 (ABCC1)
5. Adenosine triphosphate [Cytosol] + Water [Cytosol] + Paclitaxel [Cytosol] => Adenosine diphosphate [Cytosol] + Phosphate [Cytosol] + Paclitaxel [Extracellular Space]; catalyst: Multidrug resistance protein 1 (ABCB1) in Cell Membrane; EC 3.6.3.44
6. Paclitaxel [Cytoplasm] + Water [Cytoplasm] + Adenosine triphosphate [Cytoplasm] => Paclitaxel [Extracellular Space] + Phosphorus [Cytoplasm] + Adenosine diphosphate [Cytoplasm]; catalyst: Multidrug resistance-associated protein 1 (ABCC1) in Cell Membrane
7. Paclitaxel [Cytoplasm] + Water [Cytoplasm] + Adenosine triphosphate [Cytoplasm] => Paclitaxel [Extracellular Space] + Phosphorus [Cytoplasm] + Adenosine diphosphate [Cytoplasm]; catalyst: ATP-binding cassette sub-family G member 2 (ABCG2) in Cell Membrane
8. Paclitaxel [Cytoplasm] + Water [Cytoplasm] + Adenosine triphosphate [Cytoplasm] => Paclitaxel [Extracellular Space] + Phosphorus [Cytoplasm] + Adenosine diphosphate [Cytoplasm]; catalyst: Canalicular multispecific organic anion transporter 1 (ABCC2) in Cell Membrane

## Regulation
Inhibition (-): Tubulin (TUBB1, TUBA1B) [Cytosol]; Paclitaxel Inhibition of Tubulin; Paclitaxel [Cytosol]

## Linked pathways
Paclitaxel Inhibition of Tubulin

## References
PMID 19625502, PMID 15057285, PMID 18068131, PMID 11780052, PMID 15489334, PMID 12665801, PMID 6646120, PMID 8619814, PMID 15618713

Pathway: Paclitaxel Action Pathway (old) (SMP0000434, PW000239)